Integrins, alpha (alpha subunit of integrins)
Signalling relations curated in SPIKE. Organism: Homo sapiens.
alpha subunit of integrins

Family with members: ITGA3, ITGA9, ITGA5, ITGA6, ITGA10, ITGA7, ITGA11, ITGA4, ITGA8, ITGA1, ITGA2, ITGAV